Regulon: PrpR regulon
Organism: Pseudomonas stutzeri A1501
Source: RegPrecise 3
Regulator type: Transcription factor
Regulation mode: repressor
Size: 5 genes in 1 operons
Method: comparative genomics reconstruction; positions are relative to the first gene's start codon
Biological process: Methylcitrate utilization
Effector: 2-methylcitrate
Regulator family: GntR/Others
Regulator locus tag: PST_2033
Regulog: PrpR - Pseudomonadaceae

Regulated operons:
- prpR-prpB-prpC-acnD-prpF. Sites: GGTGTCGACAAT at -88 (score 4.8); ATTGTCGACAAT at -13 (score 5.8). Genes: prpR (PST_2033): Propionate catabolism transcriptional regulator, GntR family; prpB (PST_2034): Methylisocitrate lyase (EC 4.1.3.30); prpC (PST_2035): 2-methylcitrate synthase (EC 2.3.3.5); acnD (PST_2036): Aconitate hydratase, predicted 2-methylcitrate dehydratase FeS dependent (EC 4.2.1.79); prpF (PST_2037): Aconitase accessory protein PrpF.
